1,3-dimethoxy-5-methyl-2-(3-methyl-6-(1-methylethenyl)-2-cyclohexen-1-yl)benzene
Mus musculus, Comparative Toxicogenomics Database, MeSH C552735

1,3-dimethoxy-5-methyl-2-(3-methyl-6-(1-methylethenyl)-2-cyclohexen-1-yl)benzene results in increased expression of mRNA:
- Nfatc1, Pdk4, Ppargc1a (PMID 32824681)

Interactions in context:
- [1,3-dimethoxy-5-methyl-2-(3-methyl-6-(1-methylethenyl)-2-cyclohexen-1-yl)benzene co-treated with CNR1 protein] affects the susceptibility to Cannabidiol (PMID 30550613)
- [1,3-dimethoxy-5-methyl-2-(3-methyl-6-(1-methylethenyl)-2-cyclohexen-1-yl)benzene co-treated with CNR1 protein] affects the susceptibility to Dronabinol (PMID 30550613)

Effects on cell and tissue processes:
- 1,3-dimethoxy-5-methyl-2-(3-methyl-6-(1-methylethenyl)-2-cyclohexen-1-yl)benzene inhibits the reaction [4-(3-3,4-p-menthadien-(1,8)-yl)olivetol inhibits the reaction [Phenylephrine results in increased vasoconstriction]], in Mesenteric Arteries (PMID 17704827)
